Candidate Homo sapiens genes, from OCR of the figure and alias matching: PTEN, TSC2, TSC1, IGF1R

Caption: A simplified overview of how an miRNA, as an inhibitor, promotes DCU wound healing through the PI3K/Akt/mTOR pathway. Ligand binding to various receptor tyrosine kinases initiates a cascade that leads to the activation of mTOR, which has a key role in cell growth, migration and proliferation of DCU wounds
Paper: Exploring microRNAs in diabetic chronic cutaneous ulcers: Regulatory mechanisms and therapeutic potential. Xuqiang Nie, et al. Br J Pharmacol. 2020 Sep;177(18):4077-4095. PMC7443474, F3
Pathway figure: Exploring microRNAs in diabetic chronic cutaneous ulcers: Regulatory mechanisms and therapeutic potential
